CellML model, repository biosimulations/biosimulations-physiome: Guyton Model: pulmonary_O2_uptake

Publication: PMID 4334846

This is a CellML 1.1 version of the Pulmonary Oxygen Uptake Module of the Guyton Circulation model. To run, click on "Solve using OpenCell" and all dependent files and components will be imported. To run offline, please download all files from the workspace into the same directory and open "pulmonary_O2_parent.cellml" in OpenCell.
This CellML model has been validated. Due to the differences between procedural code (in this case C-code) and declarative languages (CellML), some aspects of the original model were not able to be encapsulated by the CellML model (such as the damping of variables). This may effect the transient behaviour of the model, however the steady-state behaviour would remain the same. The equations in this file and the steady-state output from the model conform to the results from the MODSIM program.
Arthur Guyton (1919-2003) was an American physiologist who became famous for his 1950s experiments in which he studied the physiology of cardiac output and its relationship with the peripheral circulation. The results of these experiments challenged the conventional wisdom that it was the heart itself that controlled cardiac output. Instead Guyton demonstrated that it was the need of the body tissues for oxygen which was the real regulator of cardiac output. The "Guyton Curves" describe the relationship between right atrial pressures and cardiac output, and they form a foundation for understanding the physiology of circulation.
The Guyton model of fluid, electrolyte, and circulatory regulation is an extensive mathematical model of human circulatory physiology, capable of simulating a variety of experimental conditions, and contains a number of linked subsystems relating to circulation and its neuroendocrine control.
This is a CellML translation of the Guyton model of the regulation of the circulatory system. The complete model consists of separate modules each of which characterise a separate physiological subsystems. The Circulation Dynamics is the primary system, to which other modules/blocks are connected. The other modules characterise the dynamics of the kidney, electrolytes and cell water, thirst and drinking, hormone regulation, autonomic regulation, cardiovascular system etc, and these feedback on the central circulation model. The CellML code in these modules is based on the C code from the programme C-MODSIM created by Dr Jean-Pierre Montani.
This particular CellML model describes the dynamics of oxygen uptake by the lungs, and also calculates the dynamics of the process of hemoglobin-oxygen binding in the blood.
There are several publications referring to the Guyton model. One of these papers is cited below:
Circulation: Overall Regulation, A.C. Guyton, T.G. Coleman, and H.J. Granger, 1972, Annual Review of Physiology , 34, 13-44. PubMed ID: 4334846

Component input_values
  values: VPF = 0.0123238 litre, DOB = 163.508 mL per minute, RMO = 56.8057 mL per minute, QRO = 4.97838 L per minute, HM = 40.0381